MNXR185728: reaction in the MetaNetX namespace

Reaction: 2,2'-bis-(4-hydroxy-3-methybut-2-enyl)-beta,beta-carotene (MNXM818732) = C.p.473 (MNXM818733)
Mass and charge balanced.
Compounds:
- 2,2'-bis-(4-hydroxy-3-methybut-2-enyl)-beta,beta-carotene (MNXM818732; metacycM:CPD-20665), C50H72O2, charge 0, SMILES CC1=C(/C=C/C(C)=C/C=C/C(C)=C/C=C/C=C(C)/C=C/C=C(C)/C=C/C2=C(C)CCC(C/C=C(\C)CO)C2(C)C)C(C)(C)C(C/C=C(\C)CO)CC1
- C.p.473 (MNXM818733; metacycM:CPD-20666), C50H72O2, charge 0, SMILES CC(C)=CC[C@@H](/C=C/C(C)=C/C=C/C(C)=C/C=C/C(C)=C/C=C/C=C(C)/C=C/C=C(C)/C=C/C1=C(C)CCC(C/C=C(\C)CO)C1(C)C)C(C)(C)O
EC numbers: 5.5.1.M11

The same reaction in each source database:
- MetaCyc RXN-19172: C.p.473 => 2,2'-bis-(4-hydroxy-3-methybut-2-enyl)-beta,beta-carotene
- ModelSEED rxn44444: 2-(4-hydroxy-3-methylbut-2-enyl)-2'-(3-methylbut-2-enyl)-3',4'-didehydro-1',2'-dihydro-beta,psi-caroten-1'-ol = 2,2'-bis-(4-hydroxy-3-methybut-2-enyl)-beta,beta-carotene
